Protocadherin-19 (gene PCDH19, UniProt Q8TAB3, HMDBP07874)

Organism: Homo sapiens
Location: Cell membrane; Single-pass type I membrane protein
General function: Involved in calcium ion binding
Specific function: Potential calcium-dependent cell-adhesion protein
Domains: Cadherin (PF00028), Cadherin_2 (PF08266)

Associated metabolites
Calcium

Gene Ontology
Component: cell part; membrane; plasma membrane
Function: ion binding; cation binding; metal ion binding; binding; calcium ion binding
Process: cellular process; cell adhesion; cell-cell adhesion; homophilic cell adhesion

References
PMID 19413330, PMID 15772651, PMID 17974005, PMID 10718198, PMID 11549318, PMID 18469813